Pathway: tetrahydrofolate interconversion
Organism: Streptococcus sanguinis (strain SK36)

Class: One-carbon metabolism

Member: Formate--tetrahydrofolate ligase 1, gene fhs1 (SSA_0432), UniProt A3CL27, EC 6.3.4.3
  (6S)-5,6,7,8-tetrahydrofolate + formate + ATP = (6R)-10-formyltetrahydrofolate + ADP + phosphate [RHEA:20221]
  Evidence for the pathway: by sequence model
Member: Formate--tetrahydrofolate ligase 2, gene fhs2 (SSA_1200), UniProt A3CN49, EC 6.3.4.3
  (6S)-5,6,7,8-tetrahydrofolate + formate + ATP = (6R)-10-formyltetrahydrofolate + ADP + phosphate [RHEA:20221]
  Evidence for the pathway: by sequence model
Member: Bifunctional protein FolD, gene folD (SSA_0671), UniProt A3CLQ4, EC 1.5.1.5, 3.5.4.9
  (6R)-5,10-methylene-5,6,7,8-tetrahydrofolate + NADP(+) = (6R)-5,10-methenyltetrahydrofolate + NADPH [RHEA:22812]
  (6R)-5,10-methenyltetrahydrofolate + H2O = (6R)-10-formyltetrahydrofolate + H(+) [RHEA:23700]
  Function: Catalyzes the oxidation of 5,10-methylenetetrahydrofolate to 5,10-methenyltetrahydrofolate and then the hydrolysis of 5,10-methenyltetrahydrofolate to 10-formyltetrahydrofolate.
  Evidence for the pathway: by sequence model
Member: Serine hydroxymethyltransferase, gene glyA (SSA_1155), UniProt A3CN08, EC 2.1.2.1
  (6R)-5,10-methylene-5,6,7,8-tetrahydrofolate + glycine + H2O = (6S)-5,6,7,8-tetrahydrofolate + L-serine [RHEA:15481]
  Cofactors: pyridoxal 5'-phosphate
  Location: Cytoplasm
  Evidence for the pathway: by sequence model
